CCNY (cyclin Y)
Signalling relations curated in SPIKE. Organism: Homo sapiens.

- Interacts with: TBP (Y2H) [PMID 16713569]; YWHAG (Y2H) [PMID 15324660, 17145710]; CDK14 [PMID 19524571]